Activation of the Hypoxia Inducible Factor (HIF) pathway in response to hypoxia
Hypoxia and Inflammation in Cancer, Focus on HIF and NF-κB. Laura D’Ignazio, et al. Biomedicines. 2017 Jun;5(2):21. PMC5489807, F2

Activation of the Hypoxia Inducible Factor (HIF) pathway in response to hypoxia. HIF-α levels are controlled in normoxia by PHD-mediated hydroxylation (OH) and recognition by the E3-ligase complex containing the tumour suppressor pVHL. In hypoxia, Prolyl Hydroxylases (PHDs) and FIH are inhibited and HIF-α escapes VHL-dependent degradation. T-bars represent repression.

Automatic matches of the figure's words to Homo sapiens gene names (unchecked): EPAS1, ARNT, EP300, HIF1A, HIF3A
